Various factors influence the occurrence of liver cancer
Lineage tracing: technology tool for exploring the development, regeneration, and disease of the digestive system. Yue Zhang, et al. Stem Cell Res Ther. 2020;11:438. PMC7559019, F4

Various factors influence the occurrence of liver cancer. In the case of HBV infection and hepatotoxic injury (DDC/MDA/BDL/CDE/DEN+TAA) and Hippo/YAP, specific knockout induces hepatocyte proliferation into HCC ICCA, inhibiting Hippo NOTCH pathway and deleting Nf2 or P53 to activate nestin protein and HBV infection; HPC proliferation induces HCC, ICCA, and mixed HCC-ICCA; AKT pathway overexpression, PTEN specific knockout, or inhibiting P53 and TAA induce BECs form ICCA

Text mining of the figure suggests these Homo sapiens genes: NDUFA13, NF2, PTEN, HRAS, PC
Text mining of the figure suggests these Mus musculus genes: Nf2, Pten, Pv, hpc, pc
